PNPLA1
Organism: Homo sapiens
Identifier: Q8N8W4
Protein name: Omega-hydroxyceramide transacylase

Regulation collected from pathway and interaction resources:
FOXP3 (Forkhead box protein P3) regulates transcription of PNPLA1 [HTRIdb; PMID 20554955]

Intercellular roles and location: intracellular